EC 1.1.1.415: noscapine synthase

Class: Oxidoreductases (EC 1.-.-.-) > Acting on the CH-OH group of donors (EC 1.1.-.-) > With NAD(+) or NADP(+) as acceptor (EC 1.1.1.-)
Reaction catalysed:
- narcotine hemiacetal + NAD(+) = noscapine + NADH + H(+)
Rhea reactions: narcotine hemiacetal + NAD(+) = noscapine + NADH + H(+) (RHEA:57404)
Comments:
- The enzyme, characterized from the plant Papaver somniferum (opium poppy), catalyzes the last step in the biosynthesis of the isoquinoline alkaloid noscapine.
Pathways recorded on its proteins:
- Alkaloid biosynthesis (1)

Swiss-Prot proteins (1 in 1 organisms):
- Papaver somniferum (Opium poppy): SDR1 (I3PLR3)
